5-2-(4-((ethylmethylamino)carbonyl)-3-fluorophenyl)-alpha,alpha-dimethyl-N-1,3,4-thiadiazol-2-yl-5H-(1)benzopyrano(2,3-b)pyridin-5-acetamide
Homo sapiens, Comparative Toxicogenomics Database, MeSH C568960

Interactions in context:
- 5-2-(4-((ethylmethylamino)carbonyl)-3-fluorophenyl)-alpha,alpha-dimethyl-N-1,3,4-thiadiazol-2-yl-5H-(1)benzopyrano(2,3-b)pyridin-5-acetamide inhibits the reaction [IL1B protein results in increased expression of CXCL8 protein] (PMID 21899328)
- 5-2-(4-((ethylmethylamino)carbonyl)-3-fluorophenyl)-alpha,alpha-dimethyl-N-1,3,4-thiadiazol-2-yl-5H-(1)benzopyrano(2,3-b)pyridin-5-acetamide inhibits the reaction [TNF protein results in increased expression of CXCL8 protein] (PMID 21899328)
- 5-2-(4-((ethylmethylamino)carbonyl)-3-fluorophenyl)-alpha,alpha-dimethyl-N-1,3,4-thiadiazol-2-yl-5H-(1)benzopyrano(2,3-b)pyridin-5-acetamide inhibits the reaction [Lipopolysaccharides results in increased expression of TNF protein] (PMID 21899328)
